Relations of Homo sapiens ZNF622 in Comparative Toxicogenomics Database, through Pathway Commons
Gene-to-gene relations here were derived automatically, often by joining two papers through a shared chemical. They need not mean that one gene acts on the other.

ZNF622 has its expression controlled by PPARA [PMID 19710929].
ZNF622 is affected by (-)-epigallocatechin 3-gallate [PMID 22079256]; CGP 52608 [PMID 28238834]; Copper [PMID 24690739]; Delta(9)-tetrahydrocannabinol [PMID 29691375]; FR900359 [PMID 37730182]; Lactic Acid [PMID 30851411]; Licochalcone B [PMID 33647349]; N(alpha)-methyl-L-tryptophan [PMID 31054353]; Resveratrol [PMID 23557933]; Zinc deficiency [PMID 18593933]; all-trans-retinoic acid [PMID 33167477]; aristolochic acid A [PMID 33212167]; bisphenol A [PMID 31601247]; butanal [PMID 26079696]; copper(II) sulfate [PMID 19549813]; cyclosporin A [PMID 20106945, 25562108]; disulfiram [PMID 24690739]; fulvestrant [PMID 31601247]; hydralazine [PMID 17183730]; methyl methanesulfonate [PMID 23649840, 26011545]; methylisothiazolinone [PMID 31629900]; phenobarbital [PMID 19159669]; pirinixic acid [PMID 19710929]; potassium chromate [PMID 22079256]; ribonucleotide.
ZNF622 is affected by sodium arsenite [PMID 22714537, 30528433]; tunicamycin [PMID 22378314]; urethane [PMID 28818685]; valproic acid [PMID 17183730, 23179753, 29154799].
ZNF622 is in a complex with RORA.